Thaumatin-like protein 1 (gene TLP1, UniProt G5DC91, HMDBP13704); also called Acidic thaumatin-like protein, Beta-1,3-glucanase, Thaumatin-like protein 1b

Organism: Manilkara zapota
EC: 3.2.1.-
Specific function: Acidic thaumatin-like protein. Exhibits weak beta-1,3-glucanase activity with laminarin as substrate.
Domains: Thaumatin (PF00314)

Gene Ontology:
Biological process: defense response; response to biotic stimulus; metabolic process
Cellular component: extracellular region
Molecular function: hydrolase activity, acting on glycosyl bonds

References:
PMID 24060761, PMID 24091295